iEcE24377_1341: Nucleotide Salvage Pathway
Organism: Escherichia coli O139:H28 str. E24377A
140 reactions and 77 genes.

- 2',3'-Cyclic UMP + H2O => 3 UMP + H+ in the periplasm. 2',3'-cyclic-nucleotide phosphodiesterase (UMP) (periplasm) (EC 3.1.4.16), encoded by cpdB.
- 3 UMP + H2O => Phosphate + Uridine in the periplasm. 3'-nucleotidase (UMP) (periplasm) (EC 3.1.3.6), encoded by cpdB.
- 2',3'-Cyclic CMP + H2O => 3 CMP + H+ in the periplasm. 2',3'-cyclic-nucleotide phosphodiesterase (CMP) (periplasm) (EC 3.1.4.16), encoded by cpdB.
- 3 CMP + H2O => Cytidine + Phosphate in the periplasm. 3'-nucleotidase (CMP) (periplasm) (EC 3.1.3.6), encoded by cpdB.
- 2',3'-Cyclic AMP + H2O => 3 AMP + H+ in the periplasm. 2',3'-cyclic-nucleotide phosphodiesterase (AMP) (periplasm) (EC 3.1.4.16), encoded by cpdB.
- 3 AMP + H2O => Adenosine + Phosphate in the periplasm. 3'-nucleotidase (AMP) (periplasm) (EC 3.1.3.6), encoded by cpdB.
- 2',3'-Cyclic GMP + H2O => Guanosine 3 phosphate + H+ in the periplasm. 2',3'-cyclic-nucleotide phosphodiesterase (GMP) (periplasm) (EC 3.1.4.16), encoded by cpdB.
- Guanosine 3 phosphate + H2O => Guanosine + Phosphate in the periplasm. 3'-nucleotidase (GMP) (periplasm) (EC 3.1.3.6), encoded by cpdB.
- AMP + ATP <=> 2 ADP in the cytosol. Adenylate kinase (EC 2.7.4.3), encoded by adk.
- AMP + GTP <=> ADP + GDP in the cytosol. Adentylate kinase (GTP) (EC 2.7.4.10, 2.7.4.4), encoded by adk.
- ATP => CAMP + Diphosphate in the cytosol. Adenylate cyclase (EC 4.6.1.1), encoded by cyaA.
- CAMP + H2O => AMP + H+ in the cytosol. 3',5'-cyclic-nucleotide phosphodiesterase (EC 3.1.4.53, 3.1.4.17), encoded by dos.
- ADPribose + H2O => AMP + 2 H+ + Alpha-D-Ribose 5-phosphate in the cytosol. ADPribose diphosphatase (EC 3.6.1.13), encoded by nudE or EcE24377A_3498.
- 2 ATP + H+ => P1,P4-Bis(5'-adenosyl) tetraphosphate + Diphosphate in the cytosol. Ap4A synthetase (EC 2.7.7), encoded by lysS1.
- P1,P4-Bis(5'-adenosyl) tetraphosphate + H2O => 2 ADP + 2 H+ in the cytosol. Ap4A hydrolase (EC 3.6.1.41), encoded by apaH.
- P1,P5-Bis(5'-adenosyl) pentaphosphate + H2O => ADP + ATP + 2 H+ in the cytosol. Ap5A hydrolase (EC 3.6.1.61), encoded by apaH.
- ATP + H2O + H+ => ITP + Ammonium in the cytosol. ATP amine hydrolysis (spontaneous) (EC 3.5.4.17, 3.5.4.18), spontaneous (no gene).
- AMP + ITP <=> ADP + IDP in the cytosol. Adentylate kinase (ITP), encoded by adk.
- H2O + ITP => H+ + IDP + Phosphate in the cytosol. Nucleoside-triphosphatase (ITP) (EC 3.6.1.5), encoded by rsgA or EcE24377A_4993.
- H2O + ITP => H+ + IMP + Diphosphate in the cytosol. Nucleoside triphosphate pyrophosphorylase (itp) (EC 3.6.1.8, 3.6.1.-, 3.6.1.9), encoded by rdgB.
- H2O + IMP => Inosine + Phosphate in the cytosol. 5'-nucleotidase (IMP) (EC 3.1.3.5, 3.1.3.99), encoded by surE.
- H2O + Inosine => Hypoxanthine + D-Ribose in the cytosol. Inosine hydrolase (EC 3.2.2.8, 3.2.2.2, 3.2.2.1), encoded by rihC.
- H2O + Hypoxanthine + Nicotinamide adenine dinucleotide => H+ + Nicotinamide adenine dinucleotide - reduced + Xanthine in the cytosol. Hypoxanthine dehydrogenase (EC 1.17.1.4), encoded by xdhA and xdhB and xdhC.
- H2O + Nicotinamide adenine dinucleotide + Xanthine => H+ + Nicotinamide adenine dinucleotide - reduced + Urate in the cytosol. Xanthine dehydrogenase (EC 1.17.1.4), encoded by xdhA and xdhB and xdhC.
- 5-Phospho-alpha-D-ribose 1-diphosphate + Xanthine => Diphosphate + Xanthosine 5'-phosphate in the cytosol. Xanthine phosphoribosyltransferase (EC 2.4.2.8, 2.4.2.22), encoded by gpt.
- H2O + Xanthosine 5'-phosphate => Phosphate + Xanthosine in the cytosol. 5'-nucleotidase (XMP) (EC 3.1.3.5), encoded by surE.
- H2O + Xanthosine => D-Ribose + Xanthine in the cytosol. Xanthosine hydrolase (EC 3.2.2.1), encoded by rihC.
- Phosphate + Xanthosine <=> Alpha-D-Ribose 1-phosphate + Xanthine in the cytosol. Purine-nucleoside phosphorylase (Xanthosine) (EC 2.4.2.1, 2.4.2.-), encoded by xapA.
- Adenosine + Phosphate <=> Adenine + Alpha-D-Ribose 1-phosphate in the cytosol. Purine-nucleoside phosphorylase (Adenosine) (EC 2.4.2.1), encoded by deoD.
- Adenine + 5-Phospho-alpha-D-ribose 1-diphosphate => AMP + Diphosphate in the cytosol. Adenine phosphoribosyltransferase (EC 2.4.2.8, 2.4.2.7), encoded by apt.
- Adenine + H2O + H+ => Hypoxanthine + Ammonium in the cytosol. Adenine deaminase (EC 3.5.4.2), encoded by ade.
- Hypoxanthine + 5-Phospho-alpha-D-ribose 1-diphosphate => IMP + Diphosphate in the cytosol. Hypoxanthine phosphoribosyltransferase (Hypoxanthine) (EC 2.4.2.8), encoded by gpt or hpt.
- Inosine + Phosphate <=> Hypoxanthine + Alpha-D-Ribose 1-phosphate in the cytosol. Purine-nucleoside phosphorylase (Inosine) (EC 2.4.2.15, 2.4.2.1), encoded by deoD.
- Deoxyinosine + Phosphate <=> 2-Deoxy-D-ribose 1-phosphate + Hypoxanthine in the cytosol. Purine-nucleoside phosphorylase (Deoxyinosine) (EC 2.4.2.1, 2.4.2.4), encoded by deoD.
- Deoxyuridine + Phosphate <=> 2-Deoxy-D-ribose 1-phosphate + Uracil in the cytosol. Deoxyuridine phosphorylase (EC 2.4.2.3, 2.4.2.1, 2.4.2.4, 2.4.2.2), encoded by deoA or deoD.
- Deoxyadenosine + Phosphate <=> 2-Deoxy-D-ribose 1-phosphate + Adenine in the cytosol. Purine-nucleoside phosphorylase (Deoxyadenosine) (EC 2.4.2.1), encoded by deoD.
- Deoxyguanosine + Phosphate <=> 2-Deoxy-D-ribose 1-phosphate + Guanine in the cytosol. Purine-nucleoside phosphorylase (Deoxyguanosine) (EC 2.4.2.1, 2.4.2.4), encoded by deoD.
- Phosphate + Thymidine <=> 2-Deoxy-D-ribose 1-phosphate + Thymine in the cytosol. Thymidine phosphorylase (EC 2.4.2.4, 2.4.2.2), encoded by deoA.
- Guanine + H2O + H+ => Ammonium + Xanthine in the cytosol. Guanine deaminase (EC 3.5.4.3), encoded by guaD.
- Guanine + 5-Phospho-alpha-D-ribose 1-diphosphate => GMP + Diphosphate in the cytosol. Guanine phosphoribosyltransferase (EC 2.4.2.8, 2.4.2.7, 2.4.2.22), encoded by gpt or hpt.
- ATP + GMP <=> ADP + GDP in the cytosol. Guanylate kinase (GMP:ATP) (EC 2.7.4.8), encoded by gmk.
- GMP + H2O => Guanosine + Phosphate in the cytosol. 5'-nucleotidase (GMP) (EC 3.1.3.5), encoded by surE.
- ATP + Guanosine => ADP + GMP + H+ in the cytosol. Guanosine kinase (EC 2.7.1.73), encoded by gsk.
- Guanosine + Phosphate <=> Guanine + Alpha-D-Ribose 1-phosphate in the cytosol. Purine-nucleoside phosphorylase (Guanosine) (EC 2.4.2.15, 2.4.2.1), encoded by deoD.
- Phosphate + Uridine <=> Alpha-D-Ribose 1-phosphate + Uracil in the cytosol. Pyrimidine-nucleoside phosphorylase (uracil) (EC 2.4.2.3, 2.4.2.2), encoded by udp.
- 5,6-dihydrouracil + Nicotinamide adenine dinucleotide <=> H+ + Nicotinamide adenine dinucleotide - reduced + Uracil in the cytosol. Dihydrouracil dehydrogenase (NAD) (EC 1.3.1.1), encoded by EcE24377A_2442 and EcE24377A_2441.
- H+ + Nicotinamide adenine dinucleotide - reduced + O2 + Uracil => Nicotinamide adenine dinucleotide + Ureidoacrylate peracid in the cytosol. Pyrimidine oxygenase, encoded by EcE24377A_1130 and EcE24377A_1125.
- H2O + Ureidoacrylate peracid => Carbamate + H+ + Peroxyaminoacrylate in the cytosol. Peroxyureidoacrylate hydrolase (EC 3.5.1.110), encoded by EcE24377A_1129.
- Carbamate + 2 H+ => CO2 + Ammonium in the cytosol. Carbamate deaminase (EC 4.2.1.104, 3.5.1.110), spontaneous (no gene).
- Nicotinamide adenine dinucleotide - reduced + Peroxyaminoacrylate => 3-Aminoacrylate + H2O + Nicotinamide adenine dinucleotide in the cytosol. Peroxyaminoacrylate reductase, encoded by EcE24377A_1128.
- 3-Aminoacrylate + H2O + H+ => Malonate semialdehyde + Ammonium in the cytosol. 3-aminoacrylate hydrolase (EC 3.5.1.-), encoded by EcE24377A_1127.
- H+ + Malonate semialdehyde + Nicotinamide adenine dinucleotide phosphate - reduced => 3-Hydroxypropanoate + Nicotinamide adenine dinucleotide phosphate in the cytosol. Malonic semialdehyde reductase (EC 1.1.1.298, 1.1.1.-), encoded by EcE24377A_1126 or EcE24377A_1748.
- 5-Phospho-alpha-D-ribose 1-diphosphate + Uracil => Diphosphate + UMP in the cytosol. Uracil phosphoribosyltransferase (EC 2.4.2.9), encoded by upp.
- H2O + UMP => Phosphate + Uridine in the cytosol. 5'-nucleotidase (UMP) (EC 3.1.3.5), encoded by surE or yjjG.
- GTP + Uridine => GDP + H+ + UMP in the cytosol. Uridine kinase (GTP:Uridine) (EC 2.7.1.48), encoded by udk.
- ATP + UMP <=> ADP + UDP in the cytosol. UMP kinase (EC 2.7.4.4, 2.7.4.22, 2.7.4.14), encoded by cmk or pyrH.
- ATP + Inosine => ADP + H+ + IMP in the cytosol. Insosine kinase (EC 2.7.1.73), encoded by gsk.
- CMP + H2O => Cytosine + Alpha-D-Ribose 5-phosphate in the cytosol. CMP nucleosidase (EC 3.2.2.10), no gene assigned.
- Cytosine + H2O + H+ => Ammonium + Uracil in the cytosol. Cytosine deaminase (EC 3.5.4.1), encoded by codA.
- ATP + CMP <=> ADP + CDP in the cytosol. Cytidylate kinase (CMP) (EC 2.7.4.25, 2.7.4.14), encoded by cmk.
- ATP + CDP <=> ADP + CTP in the cytosol. Nucleoside-diphosphate kinase (ATP:CDP) (EC 2.7.4.6), encoded by ndk or adk.
- CTP + H2O => CDP + H+ + Phosphate in the cytosol. Nucleoside-triphosphatase (CTP) (EC 3.6.1.5, 3.6.1.15), encoded by rsgA.
- CDP + Reduced thioredoxin => DCDP + H2O + Oxidized thioredoxin in the cytosol. Ribonucleoside-diphosphate reductase (CDP) (EC 1.17.4.1), encoded by ((nrdA and nrdB) and trx) or ((nrdA and nrdB) and EcE24377A_2869).
- ATP + DCMP <=> ADP + DCDP in the cytosol. Cytidylate kinase (dCMP) (EC 2.7.4.13, 2.7.4.14, 2.7.4.25), encoded by cmk.
- ATP + DCDP <=> ADP + DCTP in the cytosol. Nucleoside-diphosphate kinase (ATP:dCDP) (EC 2.7.4.6), encoded by adk or ndk.
- DCTP + H2O + H+ => DUTP + Ammonium in the cytosol. DCTP deaminase (EC 3.5.4.13), encoded by dcd.
- DUTP + H2O => DUMP + H+ + Diphosphate in the cytosol. DUTP diphosphatase (EC 3.6.1.-, 3.6.1.23, 3.6.1.9), encoded by dut or EcE24377A_2546.
- DUMP + H2O => Deoxyuridine + Phosphate in the cytosol. 5'-nucleotidase (dUMP) (EC 3.1.3.5, 3.1.3.89), encoded by yfbR or surE or yjjG.
- ATP + Deoxyuridine => ADP + DUMP + H+ in the cytosol. Deoxyuridine kinase (ATP:Deoxyuridine) (EC 2.7.1.145, 2.7.1.21), encoded by tdk.
- DUMP + 5,10-Methylenetetrahydrofolate => 7,8-Dihydrofolate + DTMP in the cytosol. Thymidylate synthase (EC 2.1.1.45), encoded by thyA.
- ATP + DTMP <=> ADP + DTDP in the cytosol. DTMP kinase (EC 2.7.4.13, 2.7.4.12, 2.7.4.9), encoded by tmk.
- ATP + DTDP <=> ADP + DTTP in the cytosol. Nucleoside-diphosphate kinase (ATP:dTDP) (EC 2.7.4.6), encoded by adk or ndk.
- DTTP + H2O => DTMP + H+ + Diphosphate in the cytosol. Nucleoside triphosphate pyrophosphorylase (dttp) (EC 3.6.1.19, 3.6.1.9), encoded by EcE24377A_3085 or EcE24377A_2546.
- DTMP + H2O => Phosphate + Thymidine in the cytosol. 5'-nucleotidase (dTMP) (EC 3.1.3.35, 3.1.3.89, 3.1.3.5), encoded by yfbR or surE or yjjG.
- ATP + Thymidine => ADP + DTMP + H+ in the cytosol. Thymidine kinase (ATP:thymidine) (EC 2.7.1.145, 2.7.1.21), encoded by tdk.
- ATP + DUMP <=> ADP + DUDP in the cytosol. Uridylate kinase (dUMP) (EC 2.7.4.13, 2.7.4.4, 2.7.4.9), encoded by pyrH.
- ATP + DUDP <=> ADP + DUTP in the cytosol. Nucleoside-diphosphate kinase (ATP:dUDP) (EC 2.7.4.6), encoded by ndk or adk.
- DCTP + H2O => DCMP + H+ + Diphosphate in the cytosol. Nucleoside triphosphate pyrophosphorylase (dctp) (EC 3.6.1.9, 3.6.1.12, 3.6.1.65), encoded by EcE24377A_3085 or EcE24377A_2546 or nudG.
- DCMP + H2O => Deoxycytidine + Phosphate in the cytosol. 5'-nucleotidase (dCMP) (EC 3.1.3.5, 3.1.3.89), encoded by surE or yfbR.
- Deoxycytidine + H2O + H+ => Deoxyuridine + Ammonium in the cytosol. Deoxycytidine deaminase (EC 3.5.4.5), encoded by cdd.
- CDP + Glutaredoxin (reduced) => DCDP + Glutaredoxin (oxidized) + H2O in the cytosol. Ribonucleoside-diphosphate reductase (CDP) (glutaredoxin), encoded by (grxA and (nrdE and nrdF)) or (grxC and (nrdE and nrdF)) or (EcE24377A_1866 and (nrdE and nrdF)) or (grxB and (nrdE and nrdF)).
- CTP + H2O => CMP + H+ + Diphosphate in the cytosol. Nucleoside triphosphate pyrophosphorylase (ctp) (EC 3.6.1.8, 3.6.1.9, 3.6.1.65), encoded by nudG or EcE24377A_3085.
- CTP + 2 Flavodoxin reduced + 2 H+ => DCTP + 2 Flavodoxin semi oxidized + H2O in the cytosol. Ribonucleoside-triphosphate reductase (CTP) (flavodoxin), encoded by (fldA and fpr and nrdD and nrdG) or (fldB and fpr and nrdD and nrdG) or (fldA and nrdD) or (fldB and nrdD).
- AMP + H2O => Adenine + Alpha-D-Ribose 5-phosphate in the cytosol. AMP nucleosidase (EC 3.2.2.4), encoded by amn.
- P1,P4-Bis(5'-guanosyl) tetraphosphate + H2O => 2 GDP + 2 H+ in the cytosol. Gp4G hydrolase, encoded by apaH.
- GTP + H2O + H+ => Ammonium + XTP in the cytosol. GTP amine hydrolysis (spontaneous), spontaneous (no gene).
- H2O + XTP => H+ + Phosphate + XDP in the cytosol. Nucleoside-triphosphatase (XTP) (EC 3.6.1), encoded by EcE24377A_4993.
- H2O + XTP => H+ + Diphosphate + Xanthosine 5'-phosphate in the cytosol. Nucleoside triphosphate pyrophosphorylase (xtp) (EC 3.6.1.66, 3.6.1.-), encoded by rdgB.
- GTP => 3',5'-Cyclic GMP + Diphosphate in the cytosol. Guanylate cyclase (EC 4.6.1.2, 4.6.1.1), no gene assigned.
- 3',5'-Cyclic GMP + H2O => GMP + H+ in the cytosol. 3',5'-cyclic-nucleotide phosphodiesterase (EC 3.1.4.35, 3.1.4.17), encoded by dos.
- ATP + GDP <=> ADP + GTP in the cytosol. Nucleoside-diphosphate kinase (ATP:GDP) (EC 2.7.4.6), encoded by adk or ndk.
- ATP + UDP <=> ADP + UTP in the cytosol. Nucleoside-diphosphate kinase (ATP:UDP) (EC 2.7.4.6), encoded by adk or ndk.
- H2O + UTP => H+ + Diphosphate + UMP in the cytosol. Nucleoside triphosphate pyrophosphorylase (utp) (EC 3.6.1.8, 3.6.1.9), encoded by EcE24377A_3085.
- 2 Flavodoxin reduced + 2 H+ + UTP => DUTP + 2 Flavodoxin semi oxidized + H2O in the cytosol. Ribonucleoside-triphosphate reductase (UTP) (flavodoxin), encoded by (fldA and fpr and nrdD and nrdG) or (fldB and fpr and nrdD and nrdG) or (fldA and nrdD) or (fldB and nrdD).
- H2O + Xanthosine 5'-phosphate => Phosphate + Xanthosine in the periplasm. 5'-nucleotidase (XMP) (EC 3.1.3.5), encoded by ushA or aphA.
- H2O + IMP => Inosine + Phosphate in the periplasm. 5'-nucleotidase (IMP) (EC 3.1.3.5, 3.1.3.99), encoded by ushA or aphA.
- DIMP C10H12N4O7P + H2O => Deoxyinosine + Phosphate in the periplasm. 5'-nucleotidase (dIMP) (periplasm), encoded by ushA or aphA.
- DUMP + H2O => Deoxyuridine + Phosphate in the periplasm. 5'-nucleotidase (dUMP) (EC 3.1.3.5, 3.1.3.89), encoded by ushA or aphA.
- H2O + UMP => Phosphate + Uridine in the periplasm. 5'-nucleotidase (UMP) (EC 3.1.3.5), encoded by ushA or aphA.
- DCMP + H2O => Deoxycytidine + Phosphate in the periplasm. 5'-nucleotidase (dCMP) (EC 3.1.3.5, 3.1.3.89), encoded by ushA or aphA.
- CMP + H2O => Cytidine + Phosphate in the cytosol. 5'-nucleotidase (CMP) (EC 3.1.3.5, 3.1.3.91), encoded by surE.
- Cytidine + GTP => CMP + GDP + H+ in the cytosol. Cytidine kinase (GTP) (EC 2.7.1.48, 2.7.1.213), encoded by udk.
- Cytidine + H2O + H+ => Ammonium + Uridine in the cytosol. Cytidine deaminase (EC 3.5.4.5), encoded by cdd.
- CMP + H2O => Cytidine + Phosphate in the periplasm. 5'-nucleotidase (CMP) (EC 3.1.3.5, 3.1.3.91), encoded by ushA or aphA.
- ATP + H+ + Nicotinate D-ribonucleotide <=> Deamino-NAD+ + Diphosphate in the cytosol. Nicotinate-nucleotide adenylyltransferase (EC 2.7.7.18, 2.7.7.1), encoded by nadD.
- DTMP + H2O => Phosphate + Thymidine in the periplasm. 5'-nucleotidase (dTMP) (EC 3.1.3.35, 3.1.3.89, 3.1.3.5), encoded by ushA or aphA.
- DAMP + H2O => Deoxyadenosine + Phosphate in the periplasm. 5'-nucleotidase (dAMP) (EC 3.1.3.5, 3.1.3.89), encoded by ushA or aphA.
- AMP + H2O => Adenosine + Phosphate in the cytosol. 5'-nucleotidase (AMP) (EC 3.1.3.5), encoded by surE.
- Adenosine + ATP => ADP + AMP + H+ in the cytosol. Adenosine kinase (EC 2.7.1.74, 2.7.1.20), encoded by adk.
- Adenosine + H2O + H+ => Inosine + Ammonium in the cytosol. Adenosine deaminase (EC 3.5.4.4), encoded by add.
- AMP + H2O => Adenosine + Phosphate in the periplasm. 5'-nucleotidase (AMP) (EC 3.1.3.5), encoded by ushA or aphA.
- DGMP + H2O => Deoxyguanosine + Phosphate in the periplasm. 5'-nucleotidase (dGMP) (EC 3.1.3.5, 3.1.3.89), encoded by ushA or aphA.
- GMP + H2O => Guanosine + Phosphate in the periplasm. 5'-nucleotidase (GMP) (EC 3.1.3.5), encoded by ushA or aphA.
- GTP + H2O => GDP + H+ + Phosphate in the cytosol. Nucleoside-triphosphatase (GTP) (EC 3.6.1.5, 3.6.5.5, 3.6.1.15, 3.6.5.3, 3.6.5.1, 3.6.5.2, 3.6.5.6, 3.6.5.4), encoded by rsgA.
- GTP + H2O => GDP + H+ + Phosphate in the periplasm. Nucleoside-triphosphatase (GTP) (periplasm) (EC 3.6.1.5, 3.6.5.5, 3.6.1.15, 3.6.5.3, 3.6.5.1, 3.6.5.2, 3.6.5.6, 3.6.5.4), encoded by appA.
- GTP + H2O => GMP + H+ + Diphosphate in the cytosol. Nucleoside triphosphate pyrophosphorylase (gtp) (EC 3.6.1.8, 3.6.1.-, 3.6.1.9), encoded by mutT or EcE24377A_3085.
- ATP + H2O => AMP + H+ + Diphosphate in the cytosol. Nucleoside triphosphate pyrophosphorylase (atp) (EC 3.6.1.8, 3.6.1.9), encoded by EcE24377A_3085.
- GTP + H2O => Guanosine + Inorganic triphosphate in the cytosol. Nucleoside triphosphate tripolyhydrolase, encoded by dgt.
- ADP + Reduced thioredoxin => DADP + H2O + Oxidized thioredoxin in the cytosol. Ribonucleoside-diphosphate reductase (ADP) (EC 1.17.4.1), encoded by ((nrdA and nrdB) and EcE24377A_2869) or ((nrdA and nrdB) and trx).
- ATP + DAMP <=> ADP + DADP in the cytosol. Deoxyadenylate kinase (EC 2.7.4.11, 2.7.4.13, 2.7.4.3), encoded by adk.
- ATP + DADP <=> ADP + DATP in the cytosol. Nucleoside-diphosphate kinase (ATP:dADP) (EC 2.7.4.6), encoded by adk or ndk.
- DATP + H2O + H+ => DITP(4-) + Ammonium in the cytosol. DATP amine hydrolysis (spontaneous), spontaneous (no gene).
- DITP(4-) + H2O => DIDP; 2'-deoxyinosine-5'-diphosphate(3-) + H+ + Phosphate in the cytosol. Nucleoside-triphosphatase (dITP), encoded by EcE24377A_4993.
- DITP(4-) + H2O => DIMP C10H12N4O7P + H+ + Diphosphate in the cytosol. Nucleoside triphosphate pyrophosphorylase (ditp) (EC 3.6.1.66, 3.6.1.-), encoded by rdgB.
- DIMP C10H12N4O7P + H2O => Deoxyinosine + Phosphate in the cytosol. 5'-nucleotidase (dIMP), encoded by yfbR or surE.
- DATP + H2O => DAMP + H+ + Diphosphate in the cytosol. Nucleoside triphosphate pyrophosphorylase (datp) (EC 3.6.1.19, 3.6.1.9), encoded by EcE24377A_3085 or nudB.
- DAMP + H2O => Deoxyadenosine + Phosphate in the cytosol. 5'-nucleotidase (dAMP) (EC 3.1.3.5, 3.1.3.89), encoded by yfbR or surE.
- Deoxyadenosine + H2O + H+ => Deoxyinosine + Ammonium in the cytosol. Deoxyadenosine deaminase (EC 3.5.4.4), encoded by add.
- ADP + Glutaredoxin (reduced) => DADP + Glutaredoxin (oxidized) + H2O in the cytosol. Ribonucleoside-diphosphate reductase (ADP) (glutaredoxin), encoded by (grxB and (nrdE and nrdF)) or (grxC and (nrdE and nrdF)) or (EcE24377A_1866 and (nrdE and nrdF)) or (grxA and (nrdE and nrdF)).
- GDP + Reduced thioredoxin => DGDP + H2O + Oxidized thioredoxin in the cytosol. Ribonucleoside-diphosphate reductase (GDP) (EC 1.17.4.1), encoded by ((nrdA and nrdB) and trx) or ((nrdA and nrdB) and EcE24377A_2869).
- ATP + DGMP <=> ADP + DGDP in the cytosol. Deoxyguanylate kinase (dGMP:ATP) (EC 2.7.4.13, 2.7.4.12, 2.7.4.8), encoded by gmk.
- ATP + DGDP <=> ADP + DGTP in the cytosol. Nucleoside-diphosphate kinase (ATP:dGDP) (EC 2.7.4.6), encoded by adk or ndk.
- DGTP + H2O => DGMP + H+ + Diphosphate in the cytosol. Nucleoside triphosphate pyrophosphorylase (dgtp) (EC 3.6.1.-, 3.6.1.19, 3.6.1.9), encoded by mutT or EcE24377A_3085.
- DGMP + H2O => Deoxyguanosine + Phosphate in the cytosol. 5'-nucleotidase (dGMP) (EC 3.1.3.5, 3.1.3.89), encoded by yfbR or surE.
- DGTP + H2O => Deoxyguanosine + Inorganic triphosphate in the cytosol. Nucleoside triphosphate tripolyhydrolase (EC 3.1.5.1), encoded by dgt.
- GDP + Glutaredoxin (reduced) => DGDP + Glutaredoxin (oxidized) + H2O in the cytosol. Ribonucleoside-diphosphate reductase (GDP) (glutaredoxin), encoded by (grxA and (nrdE and nrdF)) or (grxC and (nrdE and nrdF)) or (grxB and (nrdE and nrdF)) or (EcE24377A_1866 and (nrdE and nrdF)).
- Reduced thioredoxin + UDP => DUDP + H2O + Oxidized thioredoxin in the cytosol. Ribonucleoside-diphosphate reductase (UDP) (EC 1.17.4.1), encoded by ((nrdA and nrdB) and trx) or ((nrdA and nrdB) and EcE24377A_2869).
- Glutaredoxin (reduced) + UDP => DUDP + Glutaredoxin (oxidized) + H2O in the cytosol. Ribonucleoside-diphosphate reductase (UDP) (glutaredoxin), encoded by (grxA and (nrdE and nrdF)) or (grxB and (nrdE and nrdF)) or (grxC and (nrdE and nrdF)) or (EcE24377A_1866 and (nrdE and nrdF)).
- ATP + 2 Flavodoxin reduced + 2 H+ => DATP + 2 Flavodoxin semi oxidized + H2O in the cytosol. Ribonucleoside-triphosphate reductase (ATP) (flavodoxin), encoded by (fldA and fpr and nrdD and nrdG) or (fldB and fpr and nrdD and nrdG) or (fldA and nrdD) or (fldB and nrdD).
- 2 Flavodoxin reduced + GTP + 2 H+ => DGTP + 2 Flavodoxin semi oxidized + H2O in the cytosol. Ribonucleoside-triphosphate reductase (GTP) (flavodoxin), encoded by (fldA and fpr and nrdD and nrdG) or (fldB and fpr and nrdD and nrdG) or (fldA and nrdD) or (fldB and nrdD).

Genes: cpdB, EcE24377A_1127, adk, cyaA, nudE, EcE24377A_3498, apt, add, ade, apaH, lysS1, udk, cmk, codA, dcd, cdd, gmk, tmk, EcE24377A_2442, EcE24377A_2441, amn, tdk, deoA, deoD, dut, EcE24377A_2546, gsk, guaD, gpt, hpt, xdhA, xdhB, xdhC, EcE24377A_1126, EcE24377A_1748, rihC, ndk, yfbR, surE, yjjG, ushA, aphA, nadD, rsgA, EcE24377A_4993, appA, mutT, EcE24377A_3085, rdgB, nudG, nudB, dgt, dos, EcE24377A_1128, nrdA, nrdB, EcE24377A_2869, trx, grxB, nrdE, nrdF, grxC, EcE24377A_1866, grxA, udp, EcE24377A_1130, EcE24377A_1125, fldA, fpr, nrdD, nrdG, fldB, thyA, pyrH, xapA, upp, EcE24377A_1129